cyanidin
Bos taurus, Comparative Toxicogenomics Database, MeSH C017154

Interactions in context:
- Acetylcysteine promotes the reaction [cyanidin inhibits the reaction [IL6 protein results in increased phosphorylation of STAT3 protein]] (PMID 17320913)
